AJUBA (jub, ajuba homolog (Xenopus laevis))
Signalling relations curated in SPIKE. Organism: Homo sapiens.

Upstream: AURKA activates (+) AJUBA by phosphorylation [Marumoto 2005, PMID 15630414]
Interacts with: LATS2 (IP) [PMID 16413547]; SFN (IP) [PMID 15778465]; GFI1B (IP) [PMID 16713569]; RARA [PMID 20133701]; RARG [PMID 20133701]